iAF987: Nitrogen Metabolism
Organism: Geobacter metallireducens GS-15
11 reactions and 27 genes.

- Agmatine + H2O → N-Carbamoylputrescine + H+ + Ammonium in the cytosol. Agmatine deaminase (EC 3.5.3.12), encoded by aguA [Gmet_0711].
- N-Carbamoylputrescine + 2 H2O + 2 H+ → Bicarbonate + Ammonium + Putrescine in the cytosol. N-carbamoylputrescine amidohydrolase, encoded by aguB [Gmet_0710].
- 2 H+ [cytosol] + Menaquinol 8 [cytosol] + Nitrate [cytosol] → H2O [cytosol] + 2 H+ [periplasm] + Menaquinone 8 [cytosol] + Nitrite [cytosol]. Nitrate reductase (Menaquinol-8) (periplasm), encoded by (narC-1 [Gmet_0328] and narG-1 [Gmet_0329] and narH-1 [Gmet_0330] and narI-1 [Gmet_0332] and narJ [Gmet_0331]) or (narC-2 [Gmet_1019] and narG-2 [Gmet_1020] and narH-2 [Gmet_1021] and narI-2 [Gmet_1022] and narJ [Gmet_0331]).
- 2 Ferrocytochrome C [cytosol] + 4 H+ [cytosol] + Nitrate [cytosol] → 2 Ferricytochrome c [cytosol] + H2O [cytosol] + 2 H+ [periplasm] + Nitrite [cytosol]. Nitrate reductase (Cytochrome c) periplasmic, encoded by (narC-1 [Gmet_0328] and narG-1 [Gmet_0329] and narH-1 [Gmet_0330] and narI-1 [Gmet_0332] and narJ [Gmet_0331]) or (narC-2 [Gmet_1019] and narG-2 [Gmet_1020] and narH-2 [Gmet_1021] and narI-2 [Gmet_1022] and narJ [Gmet_0331]).
- 2 H+ + 2 Nitric oxide + 2 Rubredoxin reduced → H2O + Nitrous oxide + 2 Rubredoxin oxidized in the cytosol. Nitric oxide reductase (rubredoxin), encoded by (Gmet_3171 and roo [Gmet_3243]) or (Gmet_3241 and roo [Gmet_3243]).
- H+ + Nitrous oxide + NADH → H2O + Nitrogen + NAD+ in the cytosol. Nitrous oxide reductase (nadh) (EC 1.7.99.6), encoded by hcp [Gmet_2834].
- 16 ATP + 4 Ferredoxin (reduced form 4:2) + 16 H2O + Nitrogen → 16 ADP + 4 Ferredoxin (oxidized form 4:2) + Hydrogen + 6 H+ + 2 Ammonium + 16 Phosphate in the cytosol. Nitrogenase, encoded by fdxN [Gmet_0672] and nifB [Gmet_0673] and nifD [Gmet_0663] and nifEN [Gmet_0669] and nifH [Gmet_0662] and nifK [Gmet_0664] and nifX [Gmet_0671].
- Menaquinol 8 [cytosol] + 2 Nitric oxide [periplasm] → H2O [periplasm] + Menaquinone 8 [cytosol] + Nitrous oxide [periplasm]. Nitric Oxide reductase (cytochrome b) periplasmic, encoded by norZ [Gmet_3493].
- 2 2-Nitropropane + O2 → 2 Acetone + 2 H+ + 2 Nitrite in the cytosol. 2-nitropropane dioxygenase (EC 1.13.11.32, 1.13.12.16), encoded by Gmet_1293.
- 2 H+ [periplasm] + 3 Menaquinol 8 [cytosol] + Nitrite [periplasm] → 2 H2O [periplasm] + 3 Menaquinone 8 [cytosol] + Ammonium [periplasm]. Nitrite Reductase (Menaquinole-8, periplasm), encoded by (nrfA-1 [Gmet_0294] and nrfH [Gmet_0295]) or (nrfA-2 [Gmet_0296] and nrfH [Gmet_0295]).
- 8 H+ + Nitrite + 6 Periplasmic cytochromes c type - reduced → 2 H2O + Ammonium + 6 Periplasmic cytochromes c type oxidized in the periplasm. Nitrite reductase (cytochrome) periplasmic, encoded by nrfA-1 [Gmet_0294] or nrfA-2 [Gmet_0296].

Genes: aguA, aguB, fdxN, nifB, nifD, nifEN, nifH, nifK, nifX, hcp, narC-1, narG-1, narH-1, narI-1, narJ, narC-2, narG-2, narH-2, narI-2, Gmet_3171, roo, Gmet_3241, norZ, Gmet_1293, nrfA-1, nrfH, nrfA-2